Caption: Impaired transcription and replication processes can occur, leading to DNA damage and genomic instability. (A) DNA damage can be a result of multiple factors, which could be of an endo or exogenous nature. (B) Repair of double-strand breaks (DSBs) is crucial to cell development and survival. DSBs are repaired without the need for a homologous template by the nonhomologous end-joining pathway. Consequently, an efficiently ligated DNA strand results in a heterogenous pool of antigen receptor genes needed for T and B cell development. Failure of the DSB repair mechanism activates the PI3K/AKT/mTOR signaling pathway, which induces immunosuppressive cells known to promote cancer progression. Variable region (v), Constant region (c), Heavy chain (H), Light chain (L).
Paper: Immunosuppressive Signaling Pathways as Targeted Cancer Therapies. Botle Precious Setlai, et al. Biomedicines. 2022 Mar;10(3):682. PMC8945019, F1
Pathway figure: Immunosuppressive Signaling Pathways as Targeted Cancer Therapies
